Category: Threonine protease
Organism: Homo sapiens
Source: UniProt keyword, keyword

Members (9):
PRSS50, PSMB10, PSMB11, PSMB5, PSMB6, PSMB7, PSMB8, PSMB9, TASP1